Pathway figure: Endothelial cell interactions of differentiation between physiological environment (normal cell line) and tumor environments (cancer cell line)
Paper: Cell encapsulated biomaterials for translational medicine. Mayakrishnan Arumugam, et al. Bioact Mater. 2026 Feb;56(NA). PMC12596701, F16
Possible Homo sapiens genes, matched automatically to the figure's text: IK, DYRK3, COL6A1, COL6A2, COL6A3, COL6A5, COL6A6, COL7A1, COL8A1, COL8A2, COL9A1, COL9A2, COL9A3, COL10A1, COL11A1, COL11A2, COL12A1, COL13A1, COL14A1, COL15A1, COL16A1, COL17A1, COL18A1, COL19A1, COL20A1, COL21A1, COL22A1, COL23A1, COL24A1, COL25A1, COL26A1, COL27A1, COL28A1, COL1A1, COL1A2, COL4A1, COL4A2, COL4A3, COL4A4, COL4A5, COL4A6, COL5A1, COL5A2, COL5A3, CD44, PROM1, CA9, ALDH1A1, ALDH1A2, ALDH1A3, ALDH2, ALDH3A1, ALDH3A2, ALDH3B1, ALDH5A1, ALDH7A1, ALDH9A1, MTCO2P12

Caption: (a) Endothelial cell interactions of differentiation between physiological environment (normal cell line) and tumor environments (cancer cell line). Reproduced from Ref. [271], Copyright 2021 Frontiers in Pharmacology. (b) Cell encapsulation of functional organ implantation into the body. (c) Schematic diagram of targeted cancer stem cell (CSC) therapies in biomedical engineering, highlighting strategies such as biomarker targeting, tumor microenvironment modulation, signalling pathway inhibition, and differentiation therapy. Reproduced with permission from Ref. [227] Copyright 2025, Elsevier
